13-Desoxyterpendole I (cpd31178) in ModelSEED biochemistry

formula C27H35NO4, charge 0, mass 437.2566; SMILES CC(C)(O)[C@H]1O[C@H]2CC[C@@]3(C)[C@@H](CC[C@H]4Cc5c([nH]c6ccccc56)[C@@]43C)[C@]23O[C@@H]3[C@@H]1O; InChIKey HQCFFTUWLGPTOV-AUKBYRCRSA-N

KEGG C20542

Formed in:
- 4 NADPH + 4 O2 + 3 H+ + Terpendole E => 5 H2O + 4 NADP + Formate + 13-Desoxyterpendole I (rxn40193)
- Terpendole B => 13-Desoxyterpendole I (rxn40329)
Consumed in:
- NADPH + O2 + H+ + 13-Desoxyterpendole I => H2O + NADP + Terpendole I (rxn40185)